MNXR169036: reaction in the MetaNetX namespace

Reaction: oxidized [electron-transfer flavoprotein] (MNXM1090203) + tetradecanoyl-CoA (MNXM1104283) = reduced [electron-transfer flavoprotein] (MNXM1090204) + (2E)-tetradecenoyl-CoA (MNXM1104173)
Not balanced or not checked.
Compounds:
- oxidized [electron-transfer flavoprotein] (MNXM1090203; rheaG:10685)
- tetradecanoyl-CoA (MNXM1104283; chebi:57385), C35H58N7O17P3S, charge -4, SMILES CCCCCCCCCCCCCC(=O)SCCNC(=O)CCNC(=O)[C@H](O)C(C)(C)COP(=O)([O-])OP(=O)([O-])OC[C@H]1O[C@@H](N2C=NC3=C2N=CN=C3N)[C@H](O)[C@@H]1OP(=O)([O-])[O-]
- reduced [electron-transfer flavoprotein] (MNXM1090204; rheaG:10686)
- (2E)-tetradecenoyl-CoA (MNXM1104173; chebi:61405), C35H56N7O17P3S, charge -4, SMILES CCCCCCCCCCC/C=C/C(=O)SCCNC(=O)CCNC(=O)[C@H](O)C(C)(C)COP(=O)([O-])OP(=O)([O-])OC[C@H]1O[C@@H](N2C=NC3=C2N=CN=C3N)[C@H](O)[C@@H]1OP(=O)([O-])[O-]

The same reaction in each source database:
- Rhea 47316: tetradecanoyl-CoA + oxidized [electron-transfer flavoprotein] + H(+) = (2E)-tetradecenoyl-CoA + reduced [electron-transfer flavoprotein]
